# The Putative Archaeal 2 TMS Holin (A2-Hol) Family (TC 9.B.109)

Transporter Classification Database family. Class 9: Incompletely Characterized Transport Systems; subclass 9.B: Putative transport proteins.

The archaeon, Candidatus Nitrosoarchaeum limnia, encodes adjacent genes designated Toxin Secretion/Lysis Holin. The 'toxin' gene encodes a soluble protein of 325 aas stated as belonging to the 'Glycosyltransferase GBT-type Superfamily'. This protein brings up other glycosyltransferases in NCBI BLAST searches. The adjacent gene encodes as small protein of 132 aas and 2 TMSs that could be a holin, based on its size and topology, but it could also be a 2 TMS counterpart to the other 2 TMS protein of a two-comoponent transport system. This is suggested because several members of the family have 4 TMSs instead of 2 TMSs. The first protein has the UniProt accession number of S2E3C4 and has been assigned TC# 9.B.109.1.1. Paralogues are found in this same organism and other closely related species. This TC family (9.B.109) appears to be related to TC family 9.B.116 which shows significant sequence similarity with members of 9.B.109 and has the same topology with members having either 2 or 4 TMSs.